# PHF10 (PHD finger protein 10)

Organism: Homo sapiens
Source: TRRUST v2
Content: regulatory links found by sentence-based text mining and checked by hand

Targets, direction not stated (1):
- CASP3 (caspase 3): PMID 20530714
